anthocyanidin modification (Arabidopsis) (MetaCyc pathway; reactions matched in BKMS-react)

1. UDPglucose + cyanidin = UDP + cyanidin 3-O-glucoside
   enzyme: anthocyanidin 3-O-glucosyltransferase (EC 2.4.1.115); cyanidin 3-O-galactosyltransferase (EC 2.4.1.294); flavonol 3-O-glucosyltransferase (EC 2.4.1.91) [Arabidopsis thaliana UGT71B1, UGT71C1, UGT71C4, UGT71D1, UGT73B3, UGT73B4, UGT73B5, UGT78D2, UGT76E12, UGT89B1]
   note: anthocyanidin 3-O-glucosyltransferase; natural substrates
   ids: KEGG R06535; MetaCyc RXN1F-775; BRENDA BS321992
2. UDP-alpha-D-xylose + cyanidin 3-O-(6-O-(4-coumaroyl))-beta-D-glucoside = UDP + cyanidin 3-O-(6-O-(4-coumaroyl))-beta-D-sambubioside
   enzyme:  (EC 2.4.2); anthocyanidin 3-O-glucoside 2'''-O-xylosyltransferase (EC 2.4.2.51) [Arabidopsis thaliana A3G2XYLT]
   note: natural substrates
   ids: MetaCyc RXN-15328; BRENDA BS422113
3. UDP-alpha-D-xylose + cyanidin 3-O-beta-D-glucoside = UDP + cyanidin 3-O-beta-D-sambubioside
   enzyme: anthocyanidin 3-O-glucoside 2'''-O-xylosyltransferase (EC 2.4.2.51) [Arabidopsis thaliana A3G2XYLT]
   note: natural substrates
   ids: MetaCyc RXN-15326; BRENDA BS422116
4. 4-hydroxycinnamoyl-CoA + cyanidin 3-O-beta-D-glucoside = CoA + cyanidin 3-O-[6-O-(4-hydroxycinnamoyl)-beta-D-glucoside]
   enzyme:  (EC 2.3.1); anthocyanidin 3-O-glucoside 6''-O-acyltransferase (EC 2.3.1.215)
   note: natural substrates
   ids: KEGG R06544; MetaCyc RXN-15327,RXN-8204; BRENDA BS422599
5. UDP-alpha-D-glucose + cyanidin 3-O-(6-O-(4-coumaroyl))-beta-D-sambubioside = UDP + cyanidin 5-O-beta-D-glucosyl-3-O-(6-O-(4-coumaroyl))-beta-D-sambubioside
   enzyme:  (EC 2.4.1); anthocyanin 3-O-sambubioside 5-O-glucosyltransferase (EC 2.4.1.295)
   note: natural substrates
   ids: MetaCyc RXN-15330; BRENDA BS424158
6. cyanidin 3-O-beta-D-sambubioside + (E)-4-coumaroyl-CoA + H+ = cyanidin 3-O-[6-O-(4-coumaroyl)]-beta-D-sambubioside + coenzyme A
   enzyme:  (EC 2.3.1)
   note: natural substrates
   ids: MetaCyc RXN-15329
7. arabidopsis anthocyanin A3 + malonyl-CoA = arabidopsis anthocyanin A5 + coenzyme A
   enzyme:  (EC 2.3.1)
   note: natural substrates
   ids: MetaCyc RXN-15331
8. arabidopsis anthocyanin A5 + 1-O-sinapoyl-beta-D-glucose = arabidopsis anthocyanin A9 + D-glucopyranose
   enzyme:  (EC 2.3.1)
   note: natural substrates
   ids: MetaCyc RXN-15332
9. 1-O-sinapoyl-beta-D-glucose + arabidopsis anthocyanin A9 = arabidopsis anthocyanin A11 + sinapate + H+
   enzyme:  (EC 2.4.1)
   note: natural substrates
   ids: MetaCyc RXN-15333
Gene names in square brackets are Swiss-Prot proteins with that EC number.